MNXR174556: Mg2+-ATPase

Reaction: H(+) (MNXM1) [side 1] + ADP (MNXM40333) [side 1] + 1-hexadecanoyl-2-(9Z,12Z-octadecadienoyl)-sn-glycero-3-phosphate (MNXM66477) [side 2] + phosphate (MNXM9) [side 1] = ATP (MNXM3) [side 1] + 1-hexadecanoyl-2-(9Z,12Z-octadecadienoyl)-sn-glycero-3-phosphate (MNXM66477) [side 1] + H2O (WATER) [side 1]
Mass and charge balanced. Transport between compartments.
Compounds:
- H(+) (MNXM1; mnx:PROTON), H, charge 1, SMILES [H+]
- ADP (MNXM40333; chebi:456216), C10H12N5O10P2, charge -3, SMILES NC1=NC=NC2=C1N=CN2[C@@H]1O[C@H](COP(=O)([O-])OP(=O)([O-])[O-])[C@@H](O)[C@H]1O
- 1-hexadecanoyl-2-(9Z,12Z-octadecadienoyl)-sn-glycero-3-phosphate (MNXM66477; chebi:72860), C37H67O8P, charge -2, SMILES CCCCC/C=C\C/C=C\CCCCCCCC(=O)O[C@H](COC(=O)CCCCCCCCCCCCCCC)COP(=O)([O-])[O-]
- phosphate (MNXM9; chebi:43474), HO4P, charge -2, SMILES [H]OP(=O)([O-])[O-]
- ATP (MNXM3; chebi:30616), C10H12N5O13P3, charge -4, SMILES NC1=NC=NC2=C1N=CN2[C@@H]1O[C@H](COP(=O)([O-])OP(=O)([O-])OP(=O)([O-])[O-])[C@@H](O)[C@H]1O
- H2O (WATER; mnx:WATER), H2O, charge 0, SMILES [H]O[H]
EC numbers: 3.6.3.1 (Transferred entry: 7.6.2.1)

The same reaction in each source database:
- ModelSEED rxn18229 (Mg2+-ATPase; 3.6.3.1-RXN.ce.metaexp.CPD-8265_CPD-8265; ATP phosphohydrolase (phospholipid-flipping); aminophospholipid-transporting ATPase; flippase; phospholipid-translocating ATPase): H2O [inside] + ATP [inside] + 1-16:0-2-18:2-phosphatidate [inside] = ADP [inside] + Phosphate [inside] + H+ [inside] + 1-16:0-2-18:2-phosphatidate [outside]
